Automatic matches of the figure's words to Homo sapiens gene names (unchecked): MTOR, LRPAP1, AIP, RYR2

Caption: A: In young subjects, neuronal FKBP1b exerts strong tonic inhibitory effects on two pathways, the Ca2+regulatory pathway and the mTOR signaling pathway. In the Ca2+regulatory pathway, FKBP1b inhibits cytosolic Ca2+ rises generated by extracellular influx via L-VGCCs (1) and intracellular release from RYRs (2), by inhibiting both channel types directly (3 & 4). In the mTOR pathway, FKBP inhibition of mTOR (5) helps maintain the balance between growth-stimulating and autophagy-suppressing effects of mTOR. B: With aging (mimicked by FKBP1b knockdown), a decline of FKBP1b expression/function leads to weakened inhibition of both pathways, and concomitant increases in both Ca2+ and mTOR signaling. Increased Ca2+signaling results in dampened neuronal excitability and function, whereas mTOR disinhibition leads to aberrant increases in growth signaling as well as decreased autophagy. C: Rapamycin in young subjects exerts opposite effects on FKBP inhibition in the two pathways, mimicking aging’s effect of weakened FKBP inhibition in the Ca2+pathway (B), but paradoxically augmenting FKBP inhibition of the mTOR pathway (C). (From )
Paper: FK506-binding protein 1b/12.6: a key to aging-related hippocampal Ca2+ dysregulation?. JC Gant, et al. Eur J Pharmacol. ;0:74-82. PMC4037392, F7
Pathway figure: FK506-binding protein 1b/12.6: a key to aging-related hippocampal Ca2+ dysregulation?
